# actin, gamma-enteric smooth muscle
KEGG ortholog K12315
Symbol: ACTG2

[Pathways]
- Vascular smooth muscle contraction (map04270)
- Motor proteins (map04814)
- Cytoskeleton in muscle cells (map04820)

[Diseases]
- Megacystis microcolon intestinal hypoperistalsis syndrome (H01869)
- Visceral myopathy (H02553)

[Functional classification]
- KEGG Orthology (KO) > Brite Hierarchies > Protein families: signaling and cellular processes > Cytoskeleton proteins
- KEGG Orthology (KO) > Brite Hierarchies > Protein families: signaling and cellular processes > Exosome
- Cytoskeleton proteins > Eukaryotic cytoskeleton proteins > Actin filaments / Microfilaments > Actins > Actins
- Exosome > Exosomal proteins > Exosomal proteins of colorectal cancer cells

[Genes in model organisms]
- Homo sapiens (human): ACTG2
- Mus musculus (house mouse): Actg2
- Rattus norvegicus (rat): Actg2

[References]
- Sun Q et al. Myocardin-dependent activation of the CArG box-rich smooth muscle gamma-actin gene: preferential utilization of a single CArG element through functional association with the NKX3.1 homeodomain protein. J Biol Chem 284:32582-90 (2009) doi:10.1074/jbc.M109.033910
